Organism: Escherichia coli K-12
Assembly: Heterotetramer

Components:
- pyridoxal 5'-phosphate(2-) (CHEBI:597326), 2 copies
- iscS (Cysteine desulfurase IscS, UniProt P0A6B7), 2 copies
- iscU (Iron-sulfur cluster assembly scaffold protein IscU, UniProt P0ACD4), 2 copies

EC: 2.8.1.7
Rhea reactions: RHEA:43892
Evidence: biological system reconstruction evidence based on inference from background scientific knowledge used in manual assertion (ECO:0005547)
References: PMID 22203963, PMID 20404999, PMID 16387657

Complex: iscS-iscU iron-sulfur cluster assembly complex
Complex Portal accession: CPX-2141

Involved in the sulfur transfer during iron-sulfur cluster assembly. iscU forms a scaffold for sequential cluster assembly of first one [2Fe-2S]2+ cluster is observed that first first to a form containing two [2Fe-2S]2+ clusters and finally to a form that contains one [4Fe-4S]2+ cluster. iscA transfers sulfur to iscU while the latter is in the D-state, a partly disordered state that contains an ordered domain that stabilizes two cis peptidyl-prolyl peptide bonds. After Fe-S cluster formation on IscU, IscU converts to the S-state, which has a lower affinity for IscS and minimizes product inhibition.

Properties: Each iscU molecule interacts with only one subunit of the iscS dimer and, based on its orientation in the complex, would be expected to accept sulfur from the same subunit to which it is bound. An iscS loop containing Cys-328 assumes a closed conformation and is loaded with the sulfur acquired from the cysteine substrate via the pyridoxal 5'-phosphate cofactor. A Cys-328-containing loop pivots around hinges located near Ser-324 and Ser-336, adopting the open conformation such that Cys-328 can closely approach the cysteine of iscU. iscA transfers sulfur to iscU while the latter is in the D-state, a partly disordered state that contains an ordered domain that stabilizes two cis peptidyl-prolyl peptide bonds. After Fe-S cluster formation on iscU, iscU converts to the S-state, which has a lower affinity for iscS and minimizes product inhibition.

Gene Ontology: IscS-IscU complex (GO:1990330); iron-sulfur cluster assembly (GO:0016226); cysteine desulfurase activity (GO:0031071); L-cysteine catabolic process (GO:0019448); iron-sulfur cluster binding (GO:0051536); L-cysteine binding (GO:1902485)